SETD3: pathway-derived functional interactions
Reactome functional interaction network. Organism: Homo sapiens.

- SETD3 is acted on by [expression control] CEBPB.